One subsystem of iAT_PLT_636, a genome-scale metabolic model of Homo sapiens: 5 reactions and 14 genes.

1. Peroxidase (multiple substrates), EC 1.11.1.7, 1.11.1.21, 1.11.1.6
   Hydrogen peroxide + Methanol -> Formaldehyde + 2 H2O  (cytosol)
   Genes: EPX

2. Alcohol dehydrogenase (methanol), EC 1.1.1.244
   Methanol + NAD+ <-> Formaldehyde + H+ + NADH  (cytosol)
   Genes: (ADH1C and ADH1A) or (ADH1B and ADH1A) or (ADH1B and ADH1C) or PTGR3 or ADH7 or ADH6 or ADH5 or ADH1B or ADH1C or ADH4 or ADH1A or ADHFE1

3. Catalase A  peroxisomal, EC 1.11.1.21, 1.11.1.6
   2 Hydrogen peroxide -> 2 H2O + O2  (peroxisome/glyoxysome)
   Genes: CAT

4. Carboxylic acid dissociation
   H+ + Bicarbonate <-> Carbonic acid  (cytosol)

5. Carboxylic acid dissociation
   CO2 + H2O <-> Carbonic acid  (cytosol)
   Genes: CA2 or CA13 or CA1

Genes: EPX, ADH1C, ADH1A, ADH1B, PTGR3, ADH7, ADH6, ADH5, ADH4, ADHFE1, CAT, CA2, CA13, CA1

Subsystem: Miscellaneous